Regulated entity: PINK1
Type: protein
Organism: Homo sapiens
Identifier: Q9BXM7
Protein name: Serine/threonine-protein kinase PINK1, mitochondrial

Curated causal relations that act on it:
- IMMT (MICOS complex subunit MIC60) up-regulates the activity of PINK1 by binding.
  Evidence (PMID 27153535; in vitro): MIC60 Is Crucial for Parkin Recruitment and Transiently Interacts with PINK1
- MARK2 (Serine/threonine-protein kinase MARK2) up-regulates the activity of PINK1 by phosphorylation at Thr313 (EGLGHGRtLFLVMKN).
  Evidence (PMID 22238344; in vitro): MARK2 phosphorylated and activated the cleaved form of PINK1 (ΔN-PINK1; amino acids 156-581). Thr-313 was the primary phosphorylation site, a residue mutated to a non-phosphorylatable form (T313M) in a frequent variant of PD.
  Evidence (PMID 22238344; Homo sapiens): MARK2 phosphorylated and activated the cleaved form of PINK1 (DeltaN-PINK1
- PTEN (Phosphatidylinositol 3,4,5-trisphosphate 3-phosphatase and dual-specificity protein phosphatase PTEN) increases the expression of PINK1 by transcriptional regulation (indirect).
  Evidence (PMID 11494141; Homo sapiens): Defects in PTEN, a tumor suppressor, have been found in cancers arising in a variety of human tissues. To elucidate the tumor-suppressive function of this gene, we have been analysing expression profiles of cancer cells after introduction of exogenous PTEN. Those experiments identified 99 candidate genes that were transcriptionally transactivated. Among them, we report here the further analyses of eight genes, EGR2/Krox-20, BPOZ, APS, HCLS1/HS1, DUSP1/MKP1, NDRG1/Drg1/RTP, NFIL3/E4BP4, and a novel gene (PINK1, PTEN-induced putative kinase).
- PARL (Presenilin-associated rhomboid-like protein, mitochondrial) destabilizes PINK1 by cleavage.
  Evidence (PMID 22354088; Homo sapiens, HEK-293 cell): Using an unbiased RNA-mediated interference (RNAi)-based screen, we identified four mitochondrial proteases, mitochondrial processing peptidase (MPP), presenilin-associated rhomboid-like protease (PARL), m-AAA and ClpXP, involved in PINK1 degradation. We find that PINK1 turnover is particularly sensitive to even modest reductions in MPP levels. Moreover, PINK1 cleavage by MPP is coupled to import such that reducing MPP activity induces PINK1 accumulation at the mitochondrial surface, leading to Parkin recruitment and mitophagy.
- PMPCB (Mitochondrial-processing peptidase subunit beta) destabilizes PINK1 by cleavage.
  Evidence (PMID 22354088; Homo sapiens, HEK-293 cell): Using an unbiased RNA-mediated interference (RNAi)-based screen, we identified four mitochondrial proteases, mitochondrial processing peptidase (MPP), presenilin-associated rhomboid-like protease (PARL), m-AAA and ClpXP, involved in PINK1 degradation. We find that PINK1 turnover is particularly sensitive to even modest reductions in MPP levels. Moreover, PINK1 cleavage by MPP is coupled to import such that reducing MPP activity induces PINK1 accumulation at the mitochondrial surface, leading to Parkin recruitment and mitophagy.